RHEA:69891: thymidine(out) + Na(+)(out) = thymidine(in) + Na(+)(in)

Left side:
- thymidine (outside): CHEBI:17748; formula C10H14N2O5, charge 0; SMILES Cc1cn([C@H]2C[C@H](O)[C@@H](CO)O2)c(=O)[nH]c1=O
- Na(+) [sodium(1+)] (outside): CHEBI:29101; formula Na, charge 1; SMILES [Na+]
Right side:
- thymidine (inside): CHEBI:17748; formula C10H14N2O5, charge 0; SMILES Cc1cn([C@H]2C[C@H](O)[C@@H](CO)O2)c(=O)[nH]c1=O
- Na(+) [sodium(1+)] (inside): CHEBI:29101; formula Na, charge 1; SMILES [Na+]
Reaction SMILES (left to right): CC1=CN([C@H]2C[C@H](O)[C@@H](CO)O2)C(=O)NC1=O.[Na+]>>CC1=CN([C@H]2C[C@H](O)[C@@H](CO)O2)C(=O)NC1=O.[Na+]
Status: approved, transport across a membrane, chemically balanced.
Cross-references: Reactome R-HSA-109530.3; Reactome R-HSA-109538.3

Enzymes curated in Swiss-Prot (5 proteins, 5 organisms):
- Homo sapiens (Human): SLC28A1, Sodium/nucleoside cotransporter 1 (O00337; experimental; PMID:10455109, PMID:21998139, PMID:9124315)
- Rattus norvegicus (Rat): Slc28a1, Sodium/nucleoside cotransporter 1 (Q62674; experimental; PMID:8027026)
- Sus scrofa (Pig): SLC28A1, Sodium/nucleoside cotransporter 1 (O62667; experimental; PMID:9858747)
- Mus musculus (Mouse): Slc28a1, Sodium/nucleoside cotransporter 1 (E9PXX9; by similarity)
- Oryctolagus cuniculus (Rabbit): SLC28A1, Sodium/nucleoside cotransporter 1 (Q9MZT2; by similarity)

Literature: PMID:21998139, PMID:11032837
